Reaction: 1-16:0-2-lysophosphatidylcholine (MNXM1091649) + Triacylglycerol (16:0/16:0/18:2(9Z,12Z)) (MNXM1094174) = Phosphatidylcholine(16:0/18:2(9Z,12Z)) (MNXM1093722) + 1,2-dihexadecanoyl-sn-glycerol (MNXM3132)
Not balanced or not checked.

The same reaction in each source database:
- BiGG: 1-16:0-2-lysophosphatidylcholine + Triacylglycerol (16:0/16:0/18:2(9Z,12Z)) = 1,2-Diacyl-sn-glycerol (dihexadecanoyl, n-C16:0) + Phosphatidylcholine(16:0/18:2(9Z,12Z))

Names: Phospholipid: diacylglycerol acyltransferase (16:0/16:0/18:2(9Z,12Z))

Source identifiers: BiGG PLDAGAT_PALM_PALM_LNA_PC_2_c
MetaNetX MNXR162061
